Sodium iodide symporter, sodium-dependent multivitamin transporter and sodium-coupled monocarboxylate transporters
Class: transporter

Members:
NIS: SLC5A5 (solute carrier family 5 member 5)
SMVT: SLC5A6 (solute carrier family 5 member 6)
SMCT1: SLC5A8 (solute carrier family 5 member 8)
SMCT2: SLC5A12 (solute carrier family 5 member 12)